MNXR195668: 3,4-Dihydroxy-L-phenylalanine:oxygen 4,5-oxidoreductase (recyclizing)

Reaction: 4-(L-Alanin-3-yl)-2-hydroxy-cis,cis-muconate 6-semialdehyde + H(+) = L-dopa + O2
Mass and charge balanced.
Compounds:
- 4-(L-Alanin-3-yl)-2-hydroxy-cis,cis-muconate 6-semialdehyde (MNXM1368751; seedM:cpd02914), C9H10NO6, charge -1, SMILES [NH3+][C@@H](CC(=CC(=O)C(=O)[O-])CC=O)C(=O)[O-]
- H(+) (MNXM1; mnx:PROTON), H, charge 1, SMILES [H+]
- L-dopa (MNXM279; chebi:57504), C9H11NO4, charge 0, SMILES [NH3+][C@@H](CC1=CC=C(O)C(O)=C1)C(=O)[O-]
- O2 (MNXM735438; chebi:15379), O2, charge 0, SMILES O=O
EC numbers: 1.13.11.-; 1.13.11.29 (stizolobate synthase)

The same reaction in each source database:
- ModelSEED rxn01494 (3,4-Dihydroxy-L-phenylalanine:oxygen 4,5-oxidoreductase (recyclizing); (recyclizing); 3,4-Dihydroxy-L-phenylalanine:oxygen 4,5-oxidoreductase; 3,4-dihydroxy-L-phenylalanine:oxygen 4,5-oxidoreductase (decyclizing); 3,4-dihydroxy-L-phenylalanine:oxygen 4,5-oxidoreductase (recyclizing); R02075; stizolobate synthase): O2 + L-Dopa = H+ + 4-(L-Alanin-3-yl)-2-hydroxy-cis,cis-muconate 6-semialdehyde
